TCA cycle;Oxidative phosphorylation in Plasmodium knowlesi strain H
Subsystem of iAM_Pk459, a genome-scale metabolic model of Plasmodium knowlesi strain H. It holds 1 reaction and 3 genes.
The model file names no subsystems; reactions are grouped by the subsystem or pathway that their identifiers have in BiGG, VMH, KEGG or MetaCyc, so a group may be only a fragment of its pathway.

1. Succinate dehydrogenase (ubiquinone)
   Ubiquinone-8 + Succinate <=> Fumarate + Ubiquinol-8  (mitochondria)
   Genes: PKNH_0619600 and PKNH_1432200 and PKNH_1139300